Reaction catalysed:
- 5-(methylsulfanyl)-D-ribulose 1-phosphate = S-methyl-1-thio-D-xylulose 5-phosphate
- 5-(methylsulfanyl)-D-ribulose 1-phosphate = 1-(methylsulfanyl)ribulose 5-phosphate
Rhea reactions: 5-(methylsulfanyl)-D-ribulose 1-phosphate = S-methyl-1-thio-D-xylulose 5-phosphate (RHEA:57100); 5-(methylsulfanyl)-D-ribulose 1-phosphate = 1-(methylsulfanyl)ribulose 5-phosphate (RHEA:57580)
Pathways recorded on its proteins:
- Amino-acid biosynthesis; L-methionine biosynthesis via salvage pathway (1)
- Metabolic intermediate biosynthesis; 1-deoxy-D-xylulose 5-phosphate biosynthesis (1)

Swiss-Prot proteins (1 in 1 organisms):
- Rhodospirillum rubrum (strain ATCC 11170 / ATH 1.1.1 / DSM 467 / LMG 4362 / NCIMB 8255 / S1): rlp (Q2RSU7)

This is EC 5.3.3.23, S-methyl-5-thioribulose 1-phosphate isomerase.
Other names: 5-methylthioribulose-1-phosphate isomerase
Class: Isomerases (EC 5.-.-.-) > Intramolecular oxidoreductases (EC 5.3.-.-) > Transposing C=C bonds (EC 5.3.3.-)
Comments:
- The enzyme, characterized from the bacterium Rhodospirillum rubrum, participates in methionine salvage from S-methyl-5'-thioadenosine.
- It is a RuBisCO-like protein (RLP) that is not capable of carbon fixation, and catalyzes an isomerization reaction that converts S-methyl-5-thio-D-ribulose 1-phosphate to a 3:1 mixture of S-methyl-1-thioxylulose 5-phosphate and S-methyl-1-thioribulose 5-phosphate.
- The reaction is an overall 1,3-proton transfer, which likely consists of two 1,2-proton transfer events.
